The Huwentoxin-1 (Huwentoxin-1) Family (TC 8.B.3)

Transporter Classification Database family. Class 8: Accessory Factors Involved in Transport; subclass 8.B: Ribosomally synthesized protein/peptide toxins/agonists that target channels and carriers. Superfamily: Huwentoxin Superfamily.

Huwentoxin-1 is an 81 aa neurotoxin precursor that is a Ca2+ channel inhibitor (Diao et al., 2003). Huwentoxin-1 is a lethal neurotoxin that binds to the nicotinic acetylcholine receptor and blocks neuromuscular transmission. It possesses presynaptic activity that affects the release of neurotransmitters from autonomic nerve endings of both cholinergic and adrenergic neuroeffector junctions. It selectively inhibits N-type calcium channels and has only very weak effects on L-type calcium channel. Hainantoxin-4 from the Chinese bird spider, Selenocosmia (Ornithoctonus) hainana, is a 35 aa processed peptide neurotoxin. It selectively blocks neuronal tetrodotoxin-sensitive voltage-gated Na+ channels as a monomer (Liu et al., 2002; Xu et al., 2005). Structures of hainantoxins have been determined by NMR (Li et al., 2004; Qu et al., 1997). These mature toxins each have a disulfide bridge and are amidated at their C-termini. Huwentoxin-IV is an inhibitor cystine knot peptide from Chinese tarantula Ornithoctonus huwena venom that blocks tetrodotoxin-sensitive voltage-gated sodium channels from mammalian sensory neurons (Xiao et al., 2008). The solution structure has been solved (Peng et al., 2002).